Card6 mouse PMID:32102753
GO-CAM causal activity model. Organism: Mus musculus.

Steps, upstream to downstream:
1. activity of Card6 [PMID 32102753]
   occurs in: cytoplasm [PMID 32102753]
   is causally upstream of, positive effect (+) macrophage activation [PMID 32102753]
2. activity of Card6 [PMID 32102753]
   is causally upstream of or within step 3 (macrophage activation) [PMID 32102753]
3. macrophage activation
   downregulated AMP-activated protein kinase (AMPK) expression was required for the promoted effect of CARD6 knockdown on macrophage activation
4. activity of Card6 [PMID 32102753]
   occurs in: cytoplasm [PMID 32102753]
5. activity of Card6 [PMID 32102753]
   occurs in: macrophage [PMID 32102753]
6. activity of Card6 [PMID 32102753]
   is causally upstream of or within cholesterol import [PMID 32102753]
7. activity of Card6 [PMID 32102753]
   is causally upstream of or within gene expression [PMID 32102753]
8. activity of Card6 [PMID 32102753]
   is causally upstream of or within foam cell differentiation [PMID 32102753]
9. activity of Card6 [PMID 32102753]
   is causally upstream of or within cholesterol efflux [PMID 32102753]
10. activity of Card6 [PMID 32102753]
Other statements:
- Card6
- macrophage activation
- molecular_function

Gene products: Card6